MNXR179467: RXN-5284

Reaction: NADP(+) + Divinylprotochlorophyllide = O2 + NADPH + 13(1)-Oxo-Mg-protoporphyrin IX 13-monomethyl ester
Not balanced or not checked.

The same reaction in each source database:
- ModelSEED rxn30855 (RXN-5284; reac_814): NADPH + O2 + 13(1)-Oxo-Mg-protoporphyrin IX 13-monomethyl ester = NADP + Divinylprotochlorophyllide
